MNXR118749: reaction in the MetaNetX namespace

Reaction: 4-demethylwyosine37 in tRNAPhe (MNXM1101032) + S-adenosyl-L-methionine (MNXM1363767) = S-adenosyl-L-homocysteine (MNXM1102167) + wyosine37 in tRNAPhe (MNXM148559) + H(+) (MNXM1)
Mass and charge balanced.
Compounds:
- 4-demethylwyosine37 in tRNAPhe (MNXM1101032; metacycM:tRNAPhe-Containing-4-demethylwyosine-37), C13H13N5O11P2*2, charge -2, SMILES [*]OP(=O)([O-])OC[C@H]1O[C@@H](N2C=NC3=C2NC2=NC(C)=CN2C3=O)[C@H](O)[C@@H]1OP(=O)([O-])O[*]
- S-adenosyl-L-methionine (MNXM1363767; chebi:59789), C15H23N6O5S, charge 1, SMILES C[S+](CC[C@H]([NH3+])C(=O)[O-])C[C@H]1O[C@@H](N2C=NC3=C2N=CN=C3N)[C@H](O)[C@@H]1O
- S-adenosyl-L-homocysteine (MNXM1102167; chebi:57856), C14H20N6O5S, charge 0, SMILES NC1=NC=NC2=C1N=CN2[C@@H]1O[C@H](CSCC[C@H]([NH3+])C(=O)[O-])[C@@H](O)[C@H]1O
- wyosine37 in tRNAPhe (MNXM148559; metacycM:tRNAPhe-Containing-wyosine-37), C14H15N5O11P2*2, charge -2, SMILES [*]OP(=O)([O-])OC[C@H]1O[C@@H](N2C=NC3=C2N(C)C2=NC(C)=CN2C3=O)[C@H](O)[C@@H]1OP(=O)([O-])O[*]
- H(+) (MNXM1; mnx:PROTON), H, charge 1, SMILES [H+]
EC numbers: 2.1.1

The same reaction in each source database:
- MetaCyc RXN-14529: S-adenosyl-L-methionine + 4-demethylwyosine37 in tRNAPhe => wyosine37 in tRNAPhe + S-adenosyl-L-homocysteine + H+
- ModelSEED rxn45742: S-Adenosyl-L-methionine + tRNAPhe-Containing-4-demethylwyosine-37 = S-Adenosyl-homocysteine + H+ + tRNAPhe-Containing-wyosine-37
